ERCC8: innate immunity interactions
Curated in InnateDB. Organism: Homo sapiens.

- CUL4A interacts with ERCC8 (physical association). affinity chromatography technology, PMID 12732143; affinity chromatography technology, PMID 21145461; affinity chromatography technology, PMID 22902626; anti tag coimmunoprecipitation, epithelial cell, embryonic kidney cell line, PMID 21145461